SynGO synapse annotation of Ephb1
Organism: Mus musculus
Type: Gene Ontology causal activity model
Rationale: Fig. 5D, LTP of synapses between C-fibers and dorsal horn neurons in mice in vivo is impaired in EPHB1 KO mice. Literal: "our results showed that targeted mutation of the EphB1 receptor completely abolished the LTP in all mice tested (n = 9) (Fig. 5D). These genetic data strongly suggest that this EphB1 receptor is the specific Eph family receptor critical to and required for development of LTP." Fig. 6E-H, high frequency stimulation induced increases of p-CaMKII, p-ERK and p-CREB in dorsal horn neurons is abolished of EPHB1 KO mice. Literal: "Further, targeted mutation of the EphB1 receptor completely blocked HFS induced increases of p-CaMKII, p-ERK (Fig. 6E, F) and p-CREB (Fig. 6G, H)." and Fig. 7, high frequency stimulation induced increases c-Fos expression is reduced in in dorsal horn neurons is abolished of EPHB1 KO mice. Literal: "Similarly, HFS-induced c-Fos expression was significantly reduced by EphB2-Fc (2 μg, from 30 min prior to 3 h after HFS) in WT mice, or prevented by targeted mutation of the EphB1 receptor in the EphB1-/- mice. Representative photomicrographs and the corresponding counts of Fos-like immunoreactive neurons in DH are shown in Fig. 7.. Experimental description: The EPHB1 KO mice were used. Literal form M&M: "The generation of EphB1 receptor protein-null mutant mice has been previously described [51,52]. For the present study EphB1+/- heterozygous males and females in the CD1 background were bred to obtain a cohort of homozygous knockout (EphB1-/-) and wild-type (WT) (EphB1+/+) control littermate adult mice (25-30 g-wt)."
Gene products: Ephb1

Annotated activities:
1. activity of Ephb1 [cell fractionation, field potential recording, immunodetection assay, knockout, microscopy, qualitative western immunoblotting: PMID 19523204]
   part of: modulation of chemical synaptic transmission (occurs in glutamatergic synapse (part of spinal cord)) [PMID 19523204]